Fatty acid beta-oxidation in Pseudomonas aeruginosa (strain ATCC 15692 / DSM 22644 / CIP 104116 / JCM 14847 / LMG 12228 / 1C / PRS 101 / PAO1)

Class: Lipid metabolism

Member: 3-ketoacyl-CoA thiolase, gene fadA (PA3013), UniProt Q9HZJ3, EC 2.3.1.16
  an acyl-CoA + acetyl-CoA = a 3-oxoacyl-CoA + CoA [RHEA:21564]
  Location: Cytoplasm
  Function: Catalyzes the final step of fatty acid oxidation in which acetyl-CoA is released and the CoA ester of a fatty acid two carbons shorter is formed.
  Evidence for the pathway: by sequence model
Member: Fatty acid oxidation complex subunit alpha, gene fadB (PA3014), UniProt Q9HZJ2, EC 4.2.1.17, 5.1.2.3, 5.3.3.8, 1.1.1.35
  a (3S)-3-hydroxyacyl-CoA + NAD(+) = a 3-oxoacyl-CoA + NADH + H(+) [RHEA:22432]
  a (3S)-3-hydroxyacyl-CoA = a (2E)-enoyl-CoA + H2O [RHEA:16105]
  a 4-saturated-(3S)-3-hydroxyacyl-CoA = a (3E)-enoyl-CoA + H2O [RHEA:20724]
  (3S)-3-hydroxybutanoyl-CoA = (3R)-3-hydroxybutanoyl-CoA [RHEA:21760]
  a (3Z)-enoyl-CoA = a 4-saturated (2E)-enoyl-CoA [RHEA:45900]
  a (3E)-enoyl-CoA = a 4-saturated (2E)-enoyl-CoA [RHEA:45228]
  Function: Involved in the aerobic and anaerobic degradation of long-chain fatty acids via beta-oxidation cycle. Catalyzes the formation of 3-oxoacyl-CoA from enoyl-CoA via L-3-hydroxyacyl-CoA. It can also use D-3-hydroxyacyl-CoA and cis-3-enoyl-CoA as substrate.
  Evidence for the pathway: by sequence model
